Caption: Burn-injury-induced mitophagy. Burn injury induces mitochondrial damage and fragmentation, resulting in mitochondrial fission and the segregation of dysfunctional mitochondrial segments. Damaged mitochondria are subsequently targeted for mitophagy through both receptor-mediated pathways and the PINK1/Parkin ubiquitin pathway. In this process, mitophagy receptors and adaptor proteins facilitate recruitment of LC3-positive phagophore membranes around injured mitochondria, promoting their sequestration within autophagic vesicles. These vesicles then fuse with lysosomes to form mitolysosomes, where mitochondrial components are degraded. This model illustrates the sequential steps linking burn-injury-associated mitochondrial stress to selective mitochondrial turnover by mitophagy. Created in Biorender. Guntur, A.R. (2026) https://app.biorender.com/illustrations/69bc04d271e1c07655790374 (accessed on 23 March 2026)
Paper: Mitochondria as a Therapeutic Target for Burn Injury. Igor Prudovsky, et al. Biomolecules. 2026 Apr;16(4). PMC13113541, F2
Pathway figure: Burn-injury-induced mitophagy
